Type: phenotype
Organism: Homo sapiens

Targets:
1. [this phenotype] up-regulates Lysosome fusion (phenotype) (indirect). PMID 39000072

Regulator: Late macropinosomes
Identifier: SIGNOR-PH229